Curated chemical-gene interactions, Comparative Toxicogenomics Database
Organism: Oncorhynchus mykiss

Interactions in context:
- the compound results in increased expression of and results in increased activity of CYP1A protein (PMID 21550360)

Compound: benzo(e)pyrene (MeSH C026487)
